# Tyrosine-protein phosphatase non-receptor type 6 (PTPN6, UniProt P29350)

Organism: Homo sapiens
EC: 3.1.3.48

## Function
Modulates signaling by tyrosine phosphorylated cell surface receptors such as KIT and the EGF receptor/EGFR. The SH2 regions may interact with other cellular components to modulate its own phosphatase activity against interacting substrates. Together with MTUS1, induces UBE2V2 expression upon angiotensin II stimulation. Plays a key role in hematopoiesis.

## Reactions it takes part in
Tyrosine-protein phosphatase non-receptor type 2 + Tyrosine-protein phosphatase non-receptor type 6 + STAM + ECS Complex => Receptor+JAK
Tyrosine-protein phosphatase non-receptor type 6 => Receptor+JAK

## Regulation
[Erythropoietin:Erythropoietin receptor:1-phosphatidylinositol 4,5-bisphosphate phosphodiesterase gamma-1:Tyrosine-protein kinase JAK2:Tyrosine-protein phosphatase non-receptor type 6] activates (+) STAT5A homodimer complex
1-phosphatidylinositol 4,5-bisphosphate phosphodiesterase gamma-1 activates (+) [Erythropoietin:Erythropoietin receptor:1-phosphatidylinositol 4,5-bisphosphate phosphodiesterase gamma-1:Tyrosine-protein kinase JAK2:Tyrosine-protein phosphatase non-receptor type 6]
STAT5A homodimer complex activates (+) [Erythropoietin:Erythropoietin receptor:1-phosphatidylinositol 4,5-bisphosphate phosphodiesterase gamma-1:Tyrosine-protein kinase JAK2:Tyrosine-protein phosphatase non-receptor type 6]
[Erythropoietin:Erythropoietin receptor:1-phosphatidylinositol 4,5-bisphosphate phosphodiesterase gamma-1:Tyrosine-protein kinase JAK2:Tyrosine-protein phosphatase non-receptor type 6] activates (+) SHC-transforming protein 1